Pathway figure: Mitochondrial quality control
Paper: Mitochondrion-targeted therapies for diabetic wound healing: from mechanism to therapeutic opportunity. Qipeng Wu, et al. Burns Trauma. 2026;14(NA). PMC13245933, F2
Candidate Homo sapiens genes, from OCR of the figure and alias matching: MFN1, MFN2, OPA1, MFF

Caption: Overview of mitochondrial quality control. Mitochondrial function is preserved through an integrated network of regulatory processes, including biogenesis, fusion, fission, and mitophagy. Biogenesis, largely driven by PGC-1α, promotes the generation of new mitochondria to meet cellular energy demands. Fusion, mediated by MFN1, MFN2, and OPA1, facilitates the exchange of mitochondrial contents, supporting functional complementation and adaptation to stress. Fission, coordinated by Drp1 and its adaptors (FIS1, MFF, MID49, and MID51), enables mitochondrial distribution, segregation of damaged organelles, and cellular remodeling. Mitophagy, which is governed primarily by the PINK1–Parkin pathway, selectively removes dysfunctional mitochondria through lysosomal degradation. Together, these processes maintain mitochondrial integrity, bioenergetic capacity, and cellular homeostasis, which are critically involved in tissue repair and pathological conditions. MFN mitofusin, OPA1 optic atrophy 1, FIS1 fission, mitochondrial 1, MFF mitochondrial fission factor, MID mitochondrial dynamics protein. Created with Adobe illustrator
